3-Sulfolactate (cpd14790) in ModelSEED biochemistry

formula C3H4O6S, charge -2, mass 168.0; SMILES O=C([O-])C(O)CS(=O)(=O)[O-]; InChIKey CQQGIWJSICOUON-UHFFFAOYSA-L

KEGG C16069

Formed in:
- NADH + H+ + 3-Sulfopyruvate <=> NAD + 3-Sulfolactate (rxn14302, EC 1.1.1.272)
Consumed in:
- 3-Sulfolactate => Pyruvate + Sulfite (rxn07449, EC 4.4.1.24)